MNXR104577: Beta-galactoside alpha-2,3-sialyltransferase

Reaction: CMP (MNXM1103302) + Disialyl galactosylgloboside (MNXM163357) = CMP-N-acetyl-beta-neuraminate (MNXM1103953) + Sialyl galactosylgloboside (MNXM163580)
Not balanced or not checked.
Compounds:
- CMP (MNXM1103302; chebi:60377), C9H12N3O8P, charge -2, SMILES NC1=NC(=O)N([C@@H]2O[C@H](COP(=O)([O-])[O-])[C@@H](O)[C@H]2O)C=C1
- Disialyl galactosylgloboside (MNXM163357; biggM:acnacngalgbside_cho)
- CMP-N-acetyl-beta-neuraminate (MNXM1103953; chebi:57812), C20H29N4O16P, charge -2, SMILES CC(=O)N[C@H]1[C@H]([C@H](O)[C@H](O)CO)O[C@](OP(=O)([O-])OC[C@H]2O[C@@H](N3C=CC(N)=NC3=O)[C@H](O)[C@@H]2O)(C(=O)[O-])C[C@@H]1O
- Sialyl galactosylgloboside (MNXM163580; biggM:acngalgbside_cho)

The same reaction in each source database:
- BiGG ST8SIA11_cho (Beta-galactoside alpha-2,3-sialyltransferase): H+ + CMP C9H12N3O8P + Disialyl galactosylgloboside = CMP-N-acetylneuraminate + Sialyl galactosylgloboside
